Primordial follicle formation, dormancy, and activation in mice
Regulation of primordial follicle formation, dormancy, and activation in mice. Go NAGAMATSU. J Reprod Dev. 2021 Jun;67(3):189-195. PMC8238670, F2

Signaling pathway from SCF to the phosphorylation of FOXO3a for the activation of oocytes in primordial follicles.
